Pathway figure: Simplified scheme of the p53 pathway and regulation by HDM2
Paper: Good Cop, Bad Cop: Defining the Roles of Δ40p53 in Cancer and Aging. Luiza Steffens Reinhardt, et al. Cancers (Basel). 2020 Jun;12(6):1659. PMC7352174, F1
Automatic matches of the figure's words to Homo sapiens gene names (unchecked): ATM, ATR, CDKN2A, CHEK1, CHEK2, TP53, MDM2

Caption: Simplified scheme of the p53 pathway and regulation by HDM2. HDM2 keeps p53 expression levels low, however, upon cellular stress, HDM2 can be regulated by complexing with p14ARF, removing HDM2 mediated inhibition of p53. Moreover, kinases can coordinate the p53 response to stressors by inducing post-translational modifications that result in methylation, phosphorylation, acetylation, sumoylation, and ubiquitination of p53 occasioning in stability and transcriptional activation of this protein, maintaining genome integrity.
